Interleukin-2 receptor subunit α
Class: catalytic receptor
Family: IL-2 receptor family
Genes: human IL2RA; mouse Il2ra; rat Il2ra

Ligands:
1. Approved drug: basiliximab (antibody, binding, selective; human)
2. Approved drug: daclizumab (antibody, binding, selective; pKd 8.0; human)